Reaction: S-nitrosoglutathione + NADP(+) = Reduced S-nitrosoglutathione + NADPH
Not balanced or not checked.
Compounds:
- S-nitrosoglutathione (MNXM1093076; biggM:gsno)
- NADP(+) (MNXM5; chebi:58349), C21H25N7O17P3, charge -3, SMILES NC(=O)C1=CC=C[N+]([C@@H]2O[C@H](COP(=O)([O-])OP(=O)([O-])OC[C@H]3O[C@@H](N4C=NC5=C4N=CN=C5N)[C@H](OP(=O)([O-])[O-])[C@@H]3O)[C@@H](O)[C@H]2O)=C1
- Reduced S-nitrosoglutathione (MNXM1094095; biggM:rgsno)
- NADPH (MNXM738702; chebi:57783), C21H26N7O17P3, charge -4, SMILES NC(=O)C1=CN([C@@H]2O[C@H](COP(=O)([O-])OP(=O)([O-])OC[C@H]3O[C@@H](N4C=NC5=C4N=CN=C5N)[C@H](OP(=O)([O-])[O-])[C@@H]3O)[C@@H](O)[C@H]2O)C=CC1

The same reaction in each source database:
- BiGG: Nicotinamide adenine dinucleotide phosphate - reduced + Reduced S-nitrosoglutathione = Nicotinamide adenine dinucleotide phosphate + S-nitrosoglutathione

Names: S-nitrosoglutathione nitroreductase

Source identifiers: BiGG GSNOR
MetaNetX MNXR157917
